Relations of Homo sapiens DUSP28 in HumanCyc, through Pathway Commons
Pathway Commons derived these pairs by rule from the database's reactions. Any PMIDs belong to those reactions, and may not test the pair.

DUSP28 catalyses a step that precedes the step catalysed by GALNT1 [PMID 7592619, 8690719]; GALNT10; GALNT11; GALNT12; GALNT13; GALNT14; GALNT15; GALNT16; GALNT17; GALNT18; GALNT2; GALNT3; GALNT4; GALNT5; GALNT6; GALNT7; GALNT8; GALNT9; GALNTL6; OGT [PMID 2137449]; SELENOO [PMID 30270044]; TPST1 [PMID 9501187]; TPST2.